Pathway figure: Extracellular and intracellular adenosine pathways
Paper: Targeting adenosine in cancer immunotherapy: a review of recent progress. Theresa L Whiteside. Expert Rev Anticancer Ther. 2017 Jun;17(6):527-535. PMC6702668, F1

Caption: Extracellular and intracellular adenosine pathways. CD73, a 5′-ectonucleotidase, is a rate controlling enzyme of the extracellular ADO pathway. CD73, as soluble or exosomal 5′–nucleotidase, also produces intracellular ADO from AMP. ADO signals via four P1 purinergic receptors expressed on a wide variety of cell types. The figure is modified and reproduced with permission from ref. .
